 (BioModels MODEL2408040003): *Pyrimidine Metabolism
Organism: an unnamed organism
26 reactions and 22 genes.

- ATP + CMP ⇌ ADP + CDP in the cytosol. cytidylate kinase  CMP (EC 2.7.4.14), no gene assigned.
- ATP + dCMP ⇌ ADP + dCDP in the cytosol. cytidylate kinase dCMP (EC 2.7.4.14), no gene assigned.
- ATP + CMP ⇌ ADP + CDP in the nucleus. cytidylate kinase CMP (EC 2.7.4.14), no gene assigned.
- H2O + H + dCMP ⇌ Ammonium + dUMP in the cytosol. dCMP deaminase (EC 3.5.4.12), no gene assigned.
- 5 10 Methylenetetrahydrofolate + dUMP → 7 8 Dihydrofolate + dTMP in the cytosol. dihydrofolate reductase-thymidylate synthase bifunctional enzyme (EC 1.5.1.3, 2.1.1.45), encoded by LdBPK_060890.
- ADP + dTDP ⇌ ATP + dTMP in the cytosol. dTMP kinase (EC 2.7.4.9), encoded by LdBPK_100040.
- L_Aspartate + Carbamoyl_phosphate → Phosphate + H + N Carbamoyl L aspartate in the cytosol. aspartate carbamoyltransferase (EC 2.1.3.2), encoded by LdBPK_160550.
- H2O + S_Dihydroorotate ⇌ H + N Carbamoyl L aspartate in the cytosol. dihydroorotase (EC 3.5.2.3), encoded by LdBPK_160580.
- ATP + UTP + Ammonium → Phosphate + 2 H + ADP + CTP in the nucleus. CTP synthase (NH3) (EC 6.3.4.2), encoded by LdBPK_200630.
- H2O + ATP + UTP + L_Glutamine → Phosphate + 2 H + ADP + CTP + L_Glutamate in the nucleus. CTP synthase (glutamine) (EC 6.3.4.2), encoded by LdBPK_200630.
- H2O + Cytidine → Ammonia + Uridine in the cytosol. cytidine deaminase (EC 3.5.4.5), encoded by LdBPK_170410 or LdBPK_322210.
- Phosphate + Uridine ⇌ Uracil + alpha D Ribose 1 phosphate in the cytosol. uridine phosphorylase (EC 2.4.2.3), no gene assigned.
- alpha D Ribose 5 phosphate + Uracil → H2O + Pseudouridine 5 phosphate in the cytosol. pseudouridylate synthase (EC 4.2.1.70), encoded by LdBPK_260410 or LdBPK_301570 or LdBPK_361740 or LdBPK_010280 or LdBPK_040240 or LdBPK_150410 or LdBPK_261140 or LdBPK_301530 or LdBPK_301940.
- 5 Phospho alpha D ribose 1 diphosphate + Uracil ⇌ Diphosphate + UMP in the cytosol. uracil phosphoribosyltransferase (EC 2.4.2.9), encoded by LdBPK_341110.
- ATP + UMP ⇌ ADP + UDP in the cytosol. UMP kinase (EC 2.7.4.14, 2.7.4.22, 2.7.4.4), no gene assigned.
- H2O + Deoxycytidine → Ammonia + Deoxyuridine in the cytosol. deoxycytidine deaminase (EC 3.5.4.5), encoded by LdBPK_170410 or LdBPK_322210.
- ATP + Thymidine → H + ADP + dTMP in the mitochondria. thymidine kinase (ATP:thymidine) (EC 2.7.1.21), encoded by LdBPK_211450.
- H2O + dUTP → H + Diphosphate + dUMP in the mitochondria. dUTP diphosphatase (EC 3.6.1.23), encoded by LdBPK_060580.
- H2O + dUTP → H + Diphosphate + dUMP in the nucleus. dUTP diphosphatase (EC 3.6.1.23), encoded by LdBPK_060580.
- H + Orotidine 5 phosphate → CO2 + UMP in the glycosome. orotidine-5'-phosphate decarboxylase, glycosomal (EC 4.1.1.23), encoded by LdBPK_160560.
- O2 + S_Dihydroorotate ⇌ Hydrogen_peroxide + Orotate in the cytosol. dihydoorotic acid dehydrogenase (EC 1.3.3.1), encoded by LdBPK_160540.
- ATP + Deoxyuridine → H + ADP + dUMP in the mitochondria. deoxyuridine kinase (ATP:Deoxyuridine) (EC 2.7.1.21), encoded by LdBPK_211450.
- Diphosphate + Orotidine 5 phosphate ⇌ 5 Phospho alpha D ribose 1 diphosphate + Orotate in the glycosome. orotate phosphoribosyltransferase, glycosomal (EC 2.4.2.10), encoded by LdBPK_160560.
- H2O + Uridine ⇌ Uracil + D_Ribose in the nucleus. Uridine nucleosidase (EC 3.2.2.3), encoded by LdBPK_181580.
- H2O + Cytidine ⇌ D_Ribose + Cytosine in the nucleus. Cytidine nucleosidase (EC 3.2.2.-), encoded by LdBPK_181580.
- Phosphate + Thymidine ⇌ 2 Deoxy D ribose 1 phosphate + Thymine in the cytosol. thymidine phosphorylase (EC 2.4.2.4), no gene assigned.